Taletrectinib
KEGG drug group DG03226

[Class]
* Antineoplastic
* DG01918  Tyrosine kinase inhibitor
* Metabolizing enzyme substrate
* DG02918  CYP2C8 substrate
* DG01642  CYP2C9 substrate
* DG01633  CYP3A/CYP3A4 substrate

[Members]
* D12363  Taletrectinib (USAN/INN)
* D12364  Taletrectinib adipate (JAN/USAN)  <JP/US>
